aerobic respiration, electron transport chain

Organism: Saccharomyces cerevisiae S288C
Source: YeastPathways SGD 22.5

Reactions in order:
1. reaction without a stored equation (RXN3O-165)
   follows step 3
2. reaction without a stored equation (SUCC-FUM-OXRED-UBI-RXN)
   follows step 3
3. reaction without a stored equation (RXN3O-168)
   follows step 1, 4
4. reaction without a stored equation (RXN3O-9794)

Genes (27): NDI1, QCR10, QCR9, QCR8, QCR7, QCR6, QCR2, COR1, CYT1, RIP1, COB, SDH1, SDH4, SDH3, SDH2, SDH9, COX13, COX12, COX9, COX8, COX7, COX6, COX5A, COX4, COX3, COX2, COX1

Identifier: PWY3O-188
Synonyms: aerobic respiration (cyanide sensitive)--electron donors
Pathway class: Aerobic Respiration

Summary:
The electron transport chain is the final step of the respiratory pathway, carried out by several large multisubunit enzyme complexes embedded in the mitochondrial inner membrane. The net effect of the electron transport chain is to transfer electrons from NADH to molecular oxygen, coupled to transport of protons across the mitochondrial inner membrane. The proton transport creates an electrochemical gradient across the membrane, which is then used to power ATP synthesis by the mitochondrial inner membrane F1F0 ATP synthase as well as transport of metabolites across the membrane [PMID 11245784].

NADH:ubiquinone oxidoreductase (NADH dehdrogenase) catalyzes the oxidation of NADH by ubiquinone, generating ubiquinol and NAD+ [PMID 11245784, 1900238]. In Saccharomyces cerevisiae, Candida glabata and Schizosaccharomyces pombe, a single-subunit enzyme provides this activity (Ndi1p in S. cerevisiae). In many other fungi, mammals, insects, and plants, this activity resides in a multisubunit complex, Complex I, which transports a proton across the mitochondrial inner membrane concomitantly with NADH oxidation [PMID 11245784].

The succinate dehydrogenase complex (Complex II) catalyzes the oxidation of succinate by ubiquinone to fumarate, generating ubiquinol and fumarate. This reaction does not result in transfer of a proton across the mitochondrial inner membrane. In S. cerevisiae the complex is composed of the flavoprotein subunit Sdh1p, the iron-sulfur protein subunit Sdh2p, the cytochrome b subunit Sdh3p, and the membrane anchor subunit Sdh4p [PMID 14672929].

The ubiquinol generated by NADH dehydrogenase and Complex II is oxidized to ubiquinone by ubiquinol-cytochrome-c reductase (Complex III; cytochrome bc1 complex) in a stepwise electron transfer through the complex that results in the reduction of cytochrome c and the transfer of a proton across the mitochondrial membrane [PMID 12788490]. The cytochrome c that is reduced in this step is the product of the CYC1 gene.

The final step in the electron transport chain is catalyzed by Complex IV, cytochrome c oxidase, which oxidizes cytochrome c while reducing oxygen to water with the concomitant transport of a proton across the mitochondrial inner membrane [PMID 1665335, 7851399].
